Transcription factor: DDIT3 (DNA damage inducible transcript 3)
Organism: Homo sapiens
Source: CollecTRI
Content: signed transcription factor to target gene interactions collected from curated and text-mined resources

Activated targets (18):
- ATG5 (autophagy related 5): TRRUST; PMID 20038797
- BAK1 (BCL2 antagonist/killer 1): ExTRI, GEREDB; PMID 14612528, 16597647, 17166886, 23339468
- BBC3 (BCL2 binding component 3): ExTRI, GOA, NTNU curated; PMID 20430872, 21159964, 22761832
- BCL2L11 (BCL2 like 11): ExTRI, GOA; PMID 22347430, 22761832
- CCL2 (C-C motif chemokine ligand 2): CytReg, ExTRI; PMID 15829559, 18649942
- CSN2 (casein beta): ExTRI, GEREDB; PMID 12082616
- CXCL10 (C-X-C motif chemokine ligand 10): ExTRI, NTNU curated; PMID 22653339
- CXCL8 (C-X-C motif chemokine ligand 8): CytReg, DoRothEA-A, ExTRI, HTRI, TRRUST; PMID 15659384, 15688424, 17197543, 17709599, 18772138, 18850010, 21471847, 22031759
- ERO1A (endoplasmic reticulum oxidoreductase 1 alpha): GOA; PMID 15601821
- FAS (Fas cell surface death receptor): ExTRI, NTNU curated; PMID 22653339
- IL23A (interleukin 23 subunit alpha): CytReg, ExTRI; PMID 20876114
- JUND (JunD proto-oncogene, AP-1 transcription factor subunit): GEREDB; PMID 10523647
- MAP1LC3B (microtubule associated protein 1 light chain 3 beta): TRRUST; PMID 20038797
- PPP1R15A (protein phosphatase 1 regulatory subunit 15A): GEREDB, SIGNOR; PMID 15601821, 17652152, 31226023
- RTN3 (reticulon 3): GEREDB, TRRUST; PMID 17191123
- TAS2R13 (taste 2 receptor member 13): GEREDB; PMID 17652152
- TNFRSF10B (TNF receptor superfamily member 10b): DoRothEA-A, ExTRI, GEREDB, HTRI, NTNU curated, TRRUST; PMID 15322075, 15994939, 17273769, 18172319, 18593935, 18794136, 20157774, 20837473, 21044953, 21726997, 21941003, 22065586 and 1 more
- TRIB3 (tribbles pseudokinase 3): ExTRI, GEREDB, GOA, SIGNOR, TRRUST; PMID 15775988, 16949670, 18940792, 19164449, 19566842, 21068199

Repressed targets (18):
- ADIPOQ (adiponectin, C1Q and collagen domain containing): GEREDB; PMID 17395738, 17395745
- ANKRD1 (ankyrin repeat domain 1): ExTRI, GEREDB, SIGNOR, TRRUST; PMID 15826945, 19299913
- ASNS (asparagine synthetase (glutamine-hydrolyzing)): DoRothEA-A, ExTRI, GEREDB, GOA, HTRI, NTNU curated, Pavlidis2021, SIGNOR, TRRUST; PMID 16164412, 18940792, 22955275
- ATF2 (activating transcription factor 2): ExTRI, TRRUST; PMID 16164412, 18396163
- ATF5 (activating transcription factor 5): TRRUST; PMID 16164412
- BCL2 (BCL2 apoptosis regulator): GEREDB; PMID 15836916, 20398749
- BGLAP (bone gamma-carboxyglutamate protein): GEREDB; PMID 16880521
- CCL5 (C-C motif chemokine ligand 5): ExTRI, NTNU curated; PMID 22653339
- CEBPA (CCAAT enhancer binding protein alpha): GEREDB, SIGNOR, TRRUST; PMID 11050169, 21983012, 7588595
- CEBPB (CCAAT enhancer binding protein beta): SIGNOR; PMID 7588595
- DDIT3 (DNA damage inducible transcript 3): ExTRI, NTNU curated; PMID 8662954
- IL6 (interleukin 6): CytReg, ExTRI, GEREDB, TRRUST; PMID 11429163, 12706815, 15688424, 19782405
- NOS3 (nitric oxide synthase 3): ExTRI, TRRUST; PMID 22265908
- PPARG (peroxisome proliferator activated receptor gamma): ExTRI, NTNU curated; PMID 20829347
- PPARGC1A (PPARG coactivator 1 alpha): ExTRI, GEREDB; PMID 19491401
- RETN (resistin): GEREDB; PMID 12437985
- SIRT1 (sirtuin 1): TRRUST; PMID 21801305
- SIRT2 (sirtuin 2): TRRUST; PMID 21801305

Targets with no sign in the literature, counted as activated by default (64):
- HSPA5 (heat shock protein family A (Hsp70) member 5): ExTRI; PMID 10218478, 10472808, 20801537, 22802018, 22905241, 23667408
- FLT1 (fms related receptor tyrosine kinase 1): ExTRI; PMID 20515481
- HSP90B1 (heat shock protein 90 beta family member 1): GEREDB; PMID 11113529
- PKD1 (polycystin 1, transient receptor potential channel interacting): ExTRI; PMID 22178500
- GADD45A (growth arrest and DNA damage inducible alpha): ExTRI; PMID 10510472, 10912181
- EPO (erythropoietin): ExTRI; PMID 10233889
- OFD1 (OFD1 centriole and centriolar satellite protein): ExTRI; PMID 21966512
- SLC29A1 (solute carrier family 29 member 1 (Augustine blood group)): ExTRI; PMID 20032083
- FN1 (fibronectin 1): ExTRI; PMID 21805478
- RB1 (RB transcriptional corepressor 1): ExTRI; PMID 20971808
- PCYT2 (phosphate cytidylyltransferase 2, ethanolamine): ExTRI; PMID 22905241
- IL15 (interleukin 15): ExTRI; PMID 22653339
- CA6 (carbonic anhydrase 6): ExTRI; PMID 9858573
- BDKRB2 (bradykinin receptor B2): GEREDB; PMID 16081421
- CASP4 (caspase 4): ExTRI; PMID 19890920
- CALCA (calcitonin related polypeptide alpha): ExTRI; PMID 22905241
- H3-3A (H3.3 histone A): ExTRI; PMID 21700680
- CRP (C-reactive protein): ExTRI, GEREDB; PMID 15277326, 17513780
- HSPA4 (heat shock protein family A (Hsp70) member 4): ExTRI; PMID 10472808
- HSP90AB1 (heat shock protein 90 alpha family class B member 1): ExTRI; PMID 21873270
- PPM1D (protein phosphatase, Mg2+/Mn2+ dependent 1D): ExTRI; PMID 23514618
- ID2 (inhibitor of DNA binding 2): ExTRI; PMID 18483244
- MCL1 (MCL1 apoptosis regulator, BCL2 family member): TRRUST; PMID 22253918
- HLA-DRB1 (major histocompatibility complex, class II, DR beta 1): ExTRI; PMID 15994939, 17493934, 18281494, 18794136, 18852146, 18974136, 19037087, 19074830, 21044953, 22004570, 22065586, 24276615
- MYOD1 (myogenic differentiation 1): ExTRI; PMID 22242125
- MDM2 (MDM2 proto-oncogene): ExTRI; PMID 23982177
- PDIA3 (protein disulfide isomerase family A member 3): ExTRI; PMID 12446838
- ID1 (inhibitor of DNA binding 1): GEREDB; PMID 9001238
- IL1B (interleukin 1 beta): ExTRI; PMID 20424162
- MMP2 (matrix metallopeptidase 2): ExTRI; PMID 24285420
- ERVW-1 (endogenous retrovirus group W member 1, envelope): ExTRI; PMID 16006626
- MAPK14 (mitogen-activated protein kinase 14): ExTRI; PMID 10636915
- MAPK8 (mitogen-activated protein kinase 8): ExTRI; PMID 18794136, 19074988
- CASP9 (caspase 9): ExTRI; PMID 24269637
- GIT1 (GIT ArfGAP 1): HTRI; PMID 18940792
- TRPV6 (transient receptor potential cation channel subfamily V member 6): ExTRI, NTNU curated; PMID 18940792
- IRF7 (interferon regulatory factor 7): ExTRI; PMID 22653339
- CDKN1A (cyclin dependent kinase inhibitor 1A): ExTRI, NTNU curated; PMID 20511722
- RHO (rhodopsin): ExTRI; PMID 21402790
- SLC38A2 (solute carrier family 38 member 2): HTRI; PMID 18940792
- HAMP (hepcidin antimicrobial peptide): GEREDB; PMID 18166355
- DNM1L (dynamin 1L): ExTRI; PMID 17726049
- ADH1C (alcohol dehydrogenase 1C (class I), gamma polypeptide): ExTRI; PMID 14667815
- VEGFA (vascular endothelial growth factor A): HTRI; PMID 18940792
- CASP3 (caspase 3): ExTRI; PMID 24269637
- EIF4E (eukaryotic translation initiation factor 4E): ExTRI; PMID 18596980
- ATF4 (activating transcription factor 4): ExTRI; PMID 15775988, 18396163, 18940792, 24308964
- CDK9 (cyclin dependent kinase 9): ExTRI; PMID 17251582
- CDK2 (cyclin dependent kinase 2): TRRUST; PMID 20017906
- LCN2 (lipocalin 2): ExTRI; PMID 21741997, 22800509
- PI3 (peptidase inhibitor 3): ExTRI; PMID 15829559
- KAT2B (lysine acetyltransferase 2B): ExTRI; PMID 17726049
- HSPA1A (heat shock protein family A (Hsp70) member 1A): GEREDB; PMID 11113529
- CEBPD (CCAAT enhancer binding protein delta): ExTRI; PMID 20971808
- FUS (FUS DNA/RNA binding protein): ExTRI; PMID 7958914
- INS (insulin): ExTRI; PMID 19029092, 19164449
- TF (transferrin): ExTRI, GEREDB, TRRUST; PMID 12939601
- EIF2AK2 (eukaryotic translation initiation factor 2 alpha kinase 2): ExTRI; PMID 19074988
- PTX3 (pentraxin 3): ExTRI; PMID 21805478
- PRL (prolactin): ExTRI; PMID 10499509
- NFYA (nuclear transcription factor Y subunit alpha): ExTRI; PMID 20959455
- LITAF (lipopolysaccharide induced TNF factor): ExTRI; PMID 18940792
- PTGS2 (prostaglandin-endoperoxide synthase 2): ExTRI, NTNU curated; PMID 21150337
- GH1 (growth hormone 1): ExTRI; PMID 11297545
